PI3K/AKT/mTOR signaling pathway and examples of drugs targeting each of its components.Note: RSK, 90 kDa ribosomal protein S6 kinase
Pharmacodynamic Biomarker Development for PI3K Pathway Therapeutics. Debra H. Josephs, et al. Transl Oncogenomics. 2015;7(Suppl 1):33-49. PMC4762492, F1

The PI3K/AKT/mTOR signaling pathway and examples of drugs targeting each of its components.Note: RSK, 90 kDa ribosomal protein S6 kinase. Adapted by permission from Macmillan Publishers Ltd: Nature Reviews Clinical Oncology, Rodon et al.28, copyright 2013.Abbreviations: 4E-BP1, eukaryotic translation initiation factor 4E-binding protein 1; BAD, BCL-2 antagonist of cell death; CDKN1, cyclin-dependent kinase inhibitor 1; FASLG, Fas antigen ligand; FoxO, forkhead box O; GFR, growth factor receptor; GSK3, glycogen synthase kinase-3; HIF1, hypoxia-inducible factor 1; INPP4B, type II inositol 3,4-bisphosphate 4-phosphatase; mTORC, mTOR complex; PDK1, 3-phosphoinositide-dependent protein kinase 1; PIP2, phosphatidylinositol (4,5)-biphosphate; PIP3, phosphatidylinositol (3,4,5)-triphosphate; PRAS40, proline-rich AKT1 substrate 1; PTEN, phosphatase and tensin homolog; RPS6, 40S ribosomal protein S6.

Possible Homo sapiens genes, matched automatically to the figure's text: EGFR, INPP4B, PTEN, PDK1, BAD, RHEB, RPS6
